MNXR198324: 2-hydroxymuconate-6-semialdehyde hydrolase

Reaction: 2-oxopent-4-enoate (MNXM1364411) + H(+) (MNXM1) + formate (MNXM39) = (2Z,4E)-2-hydroxy-6-oxohexa-2,4-dienoate (MNXM1370981) + H2O (WATER)
Mass and charge balanced.
Compounds:
- 2-oxopent-4-enoate (MNXM1364411; chebi:11641), C5H5O3, charge -1, SMILES C=CCC(=O)C(=O)[O-]
- H(+) (MNXM1; mnx:PROTON), H, charge 1, SMILES [H+]
- formate (MNXM39; chebi:15740), CHO2, charge -1, SMILES [H]C(=O)[O-]
- (2Z,4E)-2-hydroxy-6-oxohexa-2,4-dienoate (MNXM1370981; chebi:71198), C6H5O4, charge -1, SMILES O=C/C=C/C=C(\O)C(=O)[O-]
- H2O (WATER; mnx:WATER), H2O, charge 0, SMILES [H]O[H]
EC numbers: 3.7.1.9 (2-hydroxymuconate-6-semialdehyde hydrolase)

The same reaction in each source database:
- Rhea 14549: (2Z,4E)-2-hydroxy-6-oxohexa-2,4-dienoate + H2O = 2-oxopent-4-enoate + formate + H(+)
